DVU0619 regulon
Desulfovibrio vulgaris str. Miyazaki F, RegPrecise 3

Regulator family: Fis
Regulator locus tag: DvMF_1510
Regulog: DVU0619 - Desulfovibrionales
Regulator type: Transcription factor
Size: 2 genes in 1 operons
Method: comparative genomics reconstruction; positions are relative to the first gene's start codon

Regulated operons:
Operon DvMF_1509-DvMF_1508
  Sites: AAGAATCTCAAGTTCCG at -251 (score 4.8); GGGAACTGCCAGTTCCT at -222 (score 5); AAGAATTTTGAGTTCTT at -96 (score 5.6)
  DvMF_1509: hypothetical protein
  DvMF_1508: hypothetical protein
